Target family: V-type ATPase
Class: transporter

Members:
- V-type ATPase V1 motor A subunit: ATP6V1A (ATPase H+ transporting V1 subunit A)
- V-type ATPase V1 motor B1 subunit: ATP6V1B1 (ATPase H+ transporting V1 subunit B1)
- V-type ATPase V1 motor B2 subunit: ATP6V1B2 (ATPase H+ transporting V1 subunit B2)
- V-type ATPase V1 motor C1 subunit: ATP6V1C1 (ATPase H+ transporting V1 subunit C1)
- V-type ATPase V1 motor C2 subunit: ATP6V1C2 (ATPase H+ transporting V1 subunit C2)
- V-type ATPase V1 motor D subunit: ATP6V1D (ATPase H+ transporting V1 subunit D)
- V-type ATPase V1 motor E1 subunit: ATP6V1E1 (ATPase H+ transporting V1 subunit E1)
- V-type ATPase V1 motor E2 subunit: ATP6V1E2 (ATPase H+ transporting V1 subunit E2)
- V-type ATPase V1 motor F subunit: ATP6V1F (ATPase H+ transporting V1 subunit F)
- V-type ATPase V1 motor G1 subunit: ATP6V1G1 (ATPase H+ transporting V1 subunit G1)
- V-type ATPase V1 motor G2 subunit: ATP6V1G2 (ATPase H+ transporting V1 subunit G2)
- V-type ATPase V1 motor G3 subunit: ATP6V1G3 (ATPase H+ transporting V1 subunit G3)
- V-type ATPase V1 motor H subunit: ATP6V1H (ATPase H+ transporting V1 subunit H)
- V-type ATPase V0 motor a1 subunit: ATP6V0A1 (ATPase H+ transporting V0 subunit a1)
- V-type ATPase V0 motor a2 subunit: ATP6V0A2 (ATPase H+ transporting V0 subunit a2)
- V-type ATPase V0 motor a3 subunit: TCIRG1 (T cell immune regulator 1, ATPase H+ transporting V0 subunit a3)
- V-type ATPase V0 motor a4 subunit: ATP6V0A4 (ATPase H+ transporting V0 subunit a4)
- V-type ATPase V0 motor b subunit: ATP6V0B (ATPase H+ transporting V0 subunit b)
- V-type ATPase V0 motor c subunit: ATP6V0C (ATPase H+ transporting V0 subunit c)
- V-type ATPase V0 motor d1 subunit: ATP6V0D1 (ATPase H+ transporting V0 subunit d1)
- V-type ATPase V0 motor d2 subunit: ATP6V0D2 (ATPase H+ transporting V0 subunit d2)
- V-type ATPase V0 motor e1 subunit: ATP6V0E1 (ATPase H+ transporting V0 subunit e1)
- V-type ATPase V0 motor e2 subunit: ATP6V0E2 (ATPase H+ transporting V0 subunit e2)
- V-type ATPase V1 motor, subunit V-type ATPase V1 motor A subunit|V-type ATPase V1 motor B1 subunit|V-type ATPase V1 motor B2 subunit|V-type ATPase V1 motor C1 subunit|V-type ATPase V1 motor C2 subunit|V-type ATPase V1 motor D subunit|V-type ATPase V1 motor E1 subunit|V-type ATPase V1 motor E2 subunit|V-type ATPase V1 motor F subunit|V-type ATPase V1 motor G1 subunit|V-type ATPase V1 motor G2 subunit|V-type ATPase V1 motor G3 subunit|V-type ATPase V1 motor H subunit
- V-type ATPase V0 motor, subunit V-type ATPase V0 motor a1 subunit|V-type ATPase V0 motor a2 subunit|V-type ATPase V0 motor a3 subunit|V-type ATPase V0 motor a4 subunit|V-type ATPase V0 motor b subunit|V-type ATPase V0 motor c subunit|V-type ATPase V0 motor d1 subunit|V-type ATPase V0 motor d2 subunit|V-type ATPase V0 motor e1 subunit|V-type ATPase V0 motor e2 subunit